Organism: Brevibacillus brevis (strain 47 / JCM 6285 / NBRC 100599)

Sub-pathway: protein N(6)-(lipoyl)lysine from octanoyl-[acyl-carrier-protein]
Member: Octanoyl-[GcvH]:protein N-octanoyltransferase, gene lipL (BBR47_33820), UniProt C0ZF00, EC 2.3.1.204
  N(6)-octanoyl-L-lysyl-[glycine-cleavage complex H protein] + L-lysyl-[lipoyl-carrier protein] = N(6)-octanoyl-L-lysyl-[lipoyl-carrier protein] + L-lysyl-[glycine-cleavage complex H protein] [RHEA:20213]
  Function: Catalyzes the amidotransfer (transamidation) of the octanoyl moiety from octanoyl-GcvH to the lipoyl domain of the E2 subunit of lipoate-dependent enzymes.
  Evidence for the pathway: by sequence model
Member: Octanoyltransferase LipM, gene lipM (BBR47_23010), UniProt C0ZBW9, EC 2.3.1.181
  octanoyl-[ACP] + L-lysyl-[protein] = N(6)-octanoyl-L-lysyl-[protein] + holo-[ACP] + H(+) [RHEA:17665]
  Function: Catalyzes the transfer of endogenously produced octanoic acid from octanoyl-acyl-carrier-protein onto the lipoyl domain of GcvH, an intermediate carrier during protein lipoylation.
  Evidence for the pathway: by sequence model

Pathway: protein lipoylation via endogenous pathway (protein modification) in Brevibacillus brevis (strain 47 / JCM 6285 / NBRC 100599).
